Pathway figure: Wnt/Beta-catenin pathway transactivates microRNA-150 that promotes EMT of colorectal cancer cells by suppressing CREB signaling
Paper: Wnt/β-catenin pathway transactivates microRNA-150 that promotes EMT of colorectal cancer cells by suppressing CREB signaling. Yan-Hua Guo, et al. Oncotarget. 2016 Jul 5;7(27):42513-42526. PMC5173152, F6
Automatic matches of the figure's words to Homo sapiens gene names (unchecked): CTNNB1, LEF1, EP300

Caption: The Wnt/β-catenin signaling pathway transcriptionally activates the expression of miR-150, and miR-150-5p subsequently suppresses the CREB pathway by directly targeting EP300 and CREB1, thereby inducing EMT in CRC cells.
